# UTP:N-acetyl-alpha-D-glucosamine-1-phosphate uridylyltransferase
KEGG reaction R00416

[Equation]
UTP + N-Acetyl-alpha-D-glucosamine 1-phosphate <=> Diphosphate + UDP-N-acetyl-alpha-D-glucosamine

[Compounds]
Diphosphate (C00013, H4P2O7)
UDP-N-acetyl-alpha-D-glucosamine (C00043, C17H27N3O17P2)
UTP (C00075, C9H15N2O15P3)
N-Acetyl-alpha-D-glucosamine 1-phosphate (C04501, C8H16NO9P)

[Substrate-product pairs]
UDP-N-acetyl-alpha-D-glucosamine / N-Acetyl-alpha-D-glucosamine 1-phosphate (RC00002)

[Pathways]
Amino sugar and nucleotide sugar metabolism (map00520)
Biosynthesis of various nucleotide sugars (map00541)
Metabolic pathways (map01100)
Biosynthesis of nucleotide sugars (map01250)

[Modules]
UDP-GlcNAc biosynthesis, eukaryotes, Fru-6P => UDP-GlcNAc (M00892)
UDP-GlcNAc biosynthesis, prokaryotes, Fru-6P => UDP-GlcNAc (M00909)
UDP-MurNAc biosynthesis, Fru-6P => UDP-MurNAc (M00995)
UDP-GlcNAc biosynthesis, GlcNAc => UDP-GlcNAc (M01003)

[Enzymes]
UDP-N-acetylglucosamine diphosphorylase (EC 2.7.7.23)

[Orthologs]
UDP-N-acetylglucosamine/UDP-N-acetylgalactosamine diphosphorylase (UAP1, K00972): human UAP1, UAP1L1; budding yeast QRI1; Arabidopsis GlcNAc1pUT1, GlcNAc1pUT2
bifunctional UDP-N-acetylglucosamine pyrophosphorylase / glucosamine-1-phosphate N-acetyltransferase (glmU, K04042): E. coli glmU
UDP-N-acetylglucosamine pyrophosphorylase (glmU, K11528)
UDP-N-acetylglucosamine diphosphorylase / glucose-1-phosphate thymidylyltransferase / UDP-N-acetylgalactosamine diphosphorylase / glucosamine-1-phosphate N-acetyltransferase / galactosamine-1-phosphate N-acetyltransferase (K23144)

[Cross-references]
RHEA: 13512
